Organism: Shewanellaceae
Source: RegPrecise 3
Regulator type: Transcription factor
Regulation mode: activator
Genomes: Shewanella sp MR-4 (1 genes); Shewanella oneidensis MR-1 (1 genes); Shewanella frigidimarina NCIMB 400 (1 genes); Shewanella baltica OS155 (1 genes); Shewanella woodyi ATCC 51908 (1 genes)
Most common sites: CTTAGAGTTAACTCTAAG, CTTAGAGTGAACTCTAAG, CTTAGAGCTAACTCTAAG, CTTAGAGTTAACTCTAAC

Regulated gene orthologs, most conserved first:
- pcaC (4-carboxymuconolactone decarboxylase (EC 4.1.1.44)): 5 of 5 genomes (Shewmr4_0089, SO_0083, Sfri_3873, Sbal_4266, Swoo_4049)

Regulog: NmlR - Shewanellaceae
Biological process: Carbonyl stress response
Effector: Diamide
Regulator family: MerR
